# Allylestrenol
KEGG compound C12811

[Properties]
* Formula: C21H32O
* Exact mass: 300.2453
* Mol weight: 300.4782

[Classification]
* Lipids > ST  Sterol lipids > ST02 Steroids > ST0203 C21 steroids (gluco/mineralocorticoids, progestogins) and derivatives

[Comment]
* Same as: D01374

[Cross-references]
* CAS: 432-60-0
* PubChem: 583200
* ChEBI: 31189
* LIPIDMAPS: LMST02030125
* 3DMET: B04557
* NIKKAJI: J2.042G
